N-acetylneuraminate degradation in Pseudoalteromonas translucida (strain TAC 125)

Class: Amino-sugar metabolism

Sub-pathway: D-fructose 6-phosphate from N-acetylneuraminate
Step 5 of 5: Glucosamine-6-phosphate deaminase, gene nagB (PSHAb0148), UniProt Q3ID09, EC 3.5.99.6
  alpha-D-glucosamine 6-phosphate + H2O = beta-D-fructose 6-phosphate + NH4(+) [RHEA:12172]
  Function: Catalyzes the reversible isomerization-deamination of glucosamine 6-phosphate (GlcN6P) to form fructose 6-phosphate (Fru6P) and ammonium ion.
  Evidence for the pathway: by sequence model
